Main pathways altered in GEMMs of cutaneous melanoma
Genetically Engineered Mouse Models of Melanoma. Eva Pérez-Guijarro, et al. Cancer. ;123(Suppl 11):2089-2103. PMC5445933, F3

The main pathways altered in GEMMs of cutaneous melanoma. The principal oncogenic modifications introduced in mouse models of melanoma involve the activation of RAS/RAF/MEK/ERK and phosphoinositide-3 kinase (PI3K) pathways, the most frequently altered pathways in human melanomas. Stimulation of receptor tyrosine kinases (RTK) by binding of growth factors (GF) leads to the activation of these pathways resulting in induction of proliferation and/or migration and invasion. Alternatively, RAS/RAF/MEK/ERK pathway can be induced by direct activation of RAF proteins by G protein-coupled receptors (GPCR). Deletion of the tumor suppressor phosphatase and tensin homolog deleted on chromosome 10 (PTEN) can also indirectly activate PI3K pathway. In addition, cell cycle progression can be induced by the oncogenic activation of cyclin-dependent kinase 4 (CDK4) or the inactivation of the tumor suppressors cyclin-dependent kinase inhibitor 2A (CDKN2A) or p53. The specific allelic modifications available in mouse models of melanoma are highlighted in red (also see ).

Candidate Homo sapiens genes, from OCR of the figure and alias matching: HGF, GRM1, RET, PTEN, MTOR, CDK2, MDM2
